EC 4.2.1.1: carbonic anhydrase (BRENDA) (part 22 of 30)
Reaction: H2CO3 = CO2 + H2O

Zimmerman, S.; Innocenti, A.; Casini, A.; Ferry, J.G.; Scozzafava, A.; Supuran, C.T. Carbonic anhydrase inhibitors. Inhibition of the prokariotic beta and gamma-class enzymes from Archaea with sulfonamides (2004), Bioorg. Med. Chem. Lett., 14, 6001-6006.
Organisms: Methanosarcina thermophila, Methanothermobacter thermautotrophicus
Ki: 0.061 mM for valdecoxib (20°C, pH not specified in the publication) [Methanothermobacter thermautotrophicus]; 0.0621 mM for 2,4-bis[amino(dihydroxy)-lambda4-sulfanyl]-5-chloroaniline (20°C, pH not specified in the publication) [Methanothermobacter thermautotrophicus]; 0.069 mM for sulfamide (20°C, pH not specified in the publication, Zn2+-containing enzyme) [Methanosarcina thermophila]; 0.077 mM for 4-[amino(dihydroxy)-lambda4-sulfanyl]-2-bromoaniline (20°C, pH not specified in the publication) [Methanothermobacter thermautotrophicus]; 0.098 mM for 4-[amino(dihydroxy)-lambda4-sulfanyl]-2-iodoaniline (20°C, pH not specified in the publication) [Methanothermobacter thermautotrophicus]; 0.105 mM for 1,5-bis[amino(dihydroxy)-lambda4-sulfanyl]-2,3-dichlorobenzene (20°C, pH not specified in the publication) [Methanothermobacter thermautotrophicus]; 0.111 mM for 4-[amino(dihydroxy)-lambda4-sulfanyl]-2-chloroaniline (20°C, pH not specified in the publication) [Methanothermobacter thermautotrophicus]; 0.127 mM for [4-[amino(dihydroxy)-lambda4-sulfanyl]phenyl]hydrazine (20°C, pH not specified in the publication) [Methanothermobacter thermautotrophicus]; 44 mM for sulfamide (20°C, pH not specified in the publication) [Methanothermobacter thermautotrophicus]; 103 mM for sulfamic acid (20°C, pH not specified in the publication) [Methanothermobacter thermautotrophicus]
Temperature optimum: 20 °C (assay at) [Methanothermobacter thermautotrophicus, Methanosarcina thermophila]

Kisker, C.; Schindelin, H.; Alber, B.E.; Ferry, J.G.; Rees, D.C. A left-hand beta-helix revealed by the crystal structure of a carbonic anhydrase from the archaeon Methanosarcina thermophila (1996), EMBO J., 15, 2323-2330.
Organisms: Methanosarcina thermophila
Protein: MSTHT_0588 (P40881)
Crystal structure: the crystal structure of the enzyme is determined at 2.8 A resolution using the method of multiple isomorphous replacement in combination with 3fold non-crystallographic symmetry averaging and phase extension
Names used: Cam

Zimmerman, S.A.; Tomb, J.F.; Ferry, J.G. Characterization of CamH from Methanosarcina thermophila, founding member of a subclass of the gamma class of carbonic anhydrases (2010), J. Bacteriol., 192, 1353-1360.
Organisms: Methanosarcina thermophila, Methanosarcina thermophila TM-1
Protein: camH (C3W4Q7) [Methanosarcina thermophila, Methanosarcina thermophila TM-1]
Substrates and products: CO2 + H2O -> H2CO3 [Methanosarcina thermophila, Methanosarcina thermophila TM-1]
Metals and ions: Fe2+ (the homotrimer purified from Escherichia coli cultured with supplemental zinc contains 0.71 zinc and 0.15 iron per monomer. Enzyme purified from Escheria coli cultured with supplemental iron contains 0.15 iron per monomer and only a trace amount of zinc) [Methanosarcina thermophila]; Zn2+ (the homotrimer purified from Escherichia coli cultured with supplemental zinc contains 0.71 zinc and 0.15 iron per monomer. Enzyme purified from Escherichia coli cultured with supplemental iron contains 0.15 iron per monomer and only a trace amount of zinc) [Methanosarcina thermophila]
Activators (+): air (the enzyme loses activity when it was exposed to air) [Methanosarcina thermophila]; H2O2 (the enzyme loses activity when it was exposed to 3% H2O2) [Methanosarcina thermophila]; imidazole (addition of 50 mM imidazole to the assay buffer increases the kcat of the enzyme more than 4fold) [Methanosarcina thermophila]
KM: 3 mM for CO2 (pH 7.5, 25°C, enzyme cultured with supplemental iron) [Methanosarcina thermophila]; 3.1 mM for CO2 (pH 7.5, 25°C, enzyme cultured with supplemental zinc) [Methanosarcina thermophila]
kcat: 0.000493 s-1 for CO2 (pH 7.5, 25°C, enzyme cultured with supplemental zinc) [Methanosarcina thermophila]; 0.0052 s-1 for CO2 (pH 7.5, 25°C, enzyme cultured with supplemental iron) [Methanosarcina thermophila]
kcat/KM: 0.00016 mM-1 s-1 for CO2 (pH 7.5, 25°C, enzyme cultured with supplemental zinc) [Methanosarcina thermophila]; 0.0017 mM-1 s-1 for CO2 (pH 7.5, 25°C, enzyme cultured with supplemental iron) [Methanosarcina thermophila]
Expression: up-regulated (the expression of the gene encoding CamH is substantially greater in acetate-grown cells than in methanol- or trimethylamine-grown cells) [Methanosarcina thermophila]
Source tissue: culture condition:acetate-grown cell (the expression of the gene encoding CamH is substantially greater in acetate-grown cells than in methanol- or trimethylamine-grown cells) [Methanosarcina thermophila]; culture condition:methanol-grown cell (the expression of the gene encoding CamH is substantially greater in acetate-grown cells than in methanol- or trimethylamine-grown cells) [Methanosarcina thermophila]; culture condition:trimethylamine-grown cell (the expression of the gene encoding CamH is substantially greater in acetate-grown cells than in methanol- or trimethylamine-grown cells) [Methanosarcina thermophila]
Subunits: heterotrimer (2 * 20000, SDS-PAGE) [Methanosarcina thermophila]
Molecular weight: 20000 Da (2 * 20000, SDS-PAGE) [Methanosarcina thermophila]; 62000 Da (gel filtration) [Methanosarcina thermophila]
pH optimum: 7.5 (assay at) [Methanosarcina thermophila]
Temperature optimum: 25 °C (assay at) [Methanosarcina thermophila]
Oxidation stability: the enzyme loses activity when it is exposed to air or 3% H2O2 [Methanosarcina thermophila]
Cloning: overproduced in Escherichia coli [Methanosarcina thermophila]
Names used: CamH [Methanosarcina thermophila]

Tripp, B.C.; Bell, C.B.; Cruz, F.; Krebs, C.; Ferry, J.G. A role for iron in an ancient carbonic anhydrase (2004), J. Biol. Chem., 279, 6683-6687.
Organisms: Methanosarcina thermophila
Protein: MSTHT_0588 (P40881)
Substrates and products: CO2 + H2O -> H2CO3
Metals and ions: Fe2+ (anaerobic reconstitution of apoenzyme with Fe2+, which yields an enzyme with an effective kcat that exceeds that for the Zn2+-reconstituted enzyme. The Fe2+-reconstituted enzyme contains high spin Fe2+ that, when oxidized to Fe3+, inactivates the enzyme. Reconstitution with Fe3+ is unsuccessful); Fe2+ (the Fe2+-reconstituted enzyme produced in Escherichia coli and purified anaerobically contains iron with effective kcat and kcat/Km values exceeding the values for Zn2+-reconstituted enzyme. The Fe2+-reconstituted enzyme contains high spin Fe2+ that, when oxidized to Fe3+, inactivates the enzyme. Reconstitution with Fe3+ is unsuccessful); reconstitution of the apoenzyme with Cu2+, Mn2+, Ni2+, or Cd2+ yields enzymes with effective kcat values that are 10% or less than the value for the Zn2+-reconstituted apoenzyme; Zn2+ (the enzyme contains contains catalytic zinc)
KM: kinetic constants of apoenzyme reconstituted with Zn2+, Co2+, Cu2+, Mn2+, Ni2+, Cd2+, or Fe2+
kcat: kinetic constants of apoenzyme reconstituted with Zn2+, Co2+, Cu2+, Mn2+, Ni2+, Cd2+, or Fe2+; the Fe2+-reconstituted enzyme produced in Escherichia coli and purified anaerobically contains iron with effective kcat and kcat/Km values exceeding the values for Zn2+-reconstituted enzyme
kcat/KM: kinetic constants of apoenzyme reconstituted with Zn2+, Co2+, Cu2+, Mn2+, Ni2+, Cd2+, or Fe2+; the Fe2+-reconstituted enzyme produced in Escherichia coli and purified anaerobically contains iron with effective kcat and kcat/Km values exceeding the values for Zn2+-reconstituted enzyme
Cloning: expression in Escherichia coli
Purification: the recombinant enzyme is purified anaerobically
Names used: Cam

Simler, B.R.; Doyle, B.L.; Matthews, C.R. Zinc binding drives the folding and association of the homo-trimeric gamma-carbonic anhydrase from Methanosarcina thermophila (2004), Protein Eng. Des. Sel., 17, 285-291.
Organisms: Methanosarcina thermophila
Metals and ions: Zn2+ (the individual subunits are only weakly folded and fractionally associated in the absence of Zn2+. The crucial thermodynamic step in the assembly of the trimeric holo-Cam is the incorporation of the three Zn2+ ions, events which must occur after the monomer is resident on the surface and has access to other monomers)
Inhibitors (-): Zn2+ (the enzyme binds three catalytic Zn2+ ions at symmetry-related subunit interfaces. Zinc binding drives the folding and association of the homotrimeric enzyme)
Variants: C148S (the mutation eliminate potential problems with the oxidation of the single cysteine residue at position 148)
Subunits: homotrimer
Cloning: expression in Escherichia coli
Names used: gamma-carbonic anhydrase

Boone, C.D.; Habibzadegan, A.; Tu, C.; Silverman, D.N.; McKenna, R. Structural and catalytic characterization of a thermally stable and acid-stable variant of human carbonic anhydrase II containing an engineered disulfide bond (2013), Acta Crystallogr. Sect. D, 69, 1414-1422.
Organisms: Homo sapiens
Protein: CA2 (P00918)
Substrates and products: CO2 + H2O -> H2CO3
kcat/KM: 120000 mM-1 s-1 for CO2 (pH 7.6, temperature not specified in the publication, wild-type); 130000 mM-1 s-1 for CO2 (pH 7.6, temperature not specified in the publication, mutant A23C/L203C/C206S)
Variants: A23C/L203C/C206S (mutant retains high catalytic efficiency, and differential scanning calorimetry shows acid stability and thermal stability that is enhanced compared with native enzyme)
pH optimum: 7.6 (assay at)
Thermal stability: 45.5 °C (Tm, wild-type, pH 5.6); 57.7 °C (Tm, wild-type, pH 7.8); 59.7 °C (Tm, mutant A23C/L203C/C206S, pH 5.6); 71.1 °C (Tm, mutant A23C/L203C/C206S, pH 7.8)
Crystal structure: X-ray crystallographic structure of the disulfide-containing HCAII (dsHCAII) is solved to 1.77 A resolution
Cloning: expressed in Escherichia coli
Names used: hCAII

Iqbal, S.; Nisar-ur-Rahman, S.; Iqbal, J. A capillary electrophoresis-based enzyme assay for kinetics and inhibition studies of carbonic anhydrase (2014), Anal. Biochem., 444, 16-21.
Organisms: Bos taurus
Substrates and products: 4-nitrophenyl acetate + H2O -> 4-nitrophenol + acetate
Inhibitors (-): Furosemide
Ki: 0.00139 mM for Furosemide (pH 9, 25°C)
KM: 1.1 mM for 4-nitrophenyl acetate (pH 9, 25°C, Vmax: 2.84 micromol/min/mg)
pH optimum: 9 (assay at)
Temperature optimum: 25 °C (assay at)
Names used: hCAII

Kanth, B.K.; Min, K.; Kumari, S.; Jeon, H.; Jin, E.S.; Lee, J.; Pack, S.P. Expression and characterization of codon-optimized carbonic anhydrase from Dunaliella species for CO(2) sequestration application (2012), Appl. Biochem. Biotechnol., 167, 2341-2356.
Organisms: Dunaliella
Substrates and products: the enzmye shows esterase activity with 4-nitrophenyl phosphate
Metals and ions: As3+ (inhibit activity); Cd2+ (stimulate activity); CN- (inhibit activity); Co2+ (stimulate activity); F- (inhibit activity); Hg2+ (inhibit activity); NO2- (inhibit activity); Pb2+ (inhibit activity); SCN- (inhibit activity); Zn2+ (stimulate activity)
Molecular weight: 59000 Da (SDS-PAGE)
pH range: 10-11 (more than 80% of enzymatic activity retained even after 24 h at 4°C)
Temperature optimum: 25 °C; 65 °C (only 34% of residual activity compared to 25°C)
pH stability: 7.6-10 (enzyme shows high stable activity at the two ranges which are around pH 7.6 and pH 10)
Thermal stability: 47 °C (half-denaturation temperature)
Cloning: expressed in Escherichia coli as a His-tagged fusion protein
Names used: carbonic anhydrase; Dsp-aCAopt sp.

Tu, C.; Foster, L.; Alvarado, A.; McKenna, R.; Silverman, D.N.; Frost, S.C. Role of zinc in catalytic activity of carbonic anhydrase IX (2012), Arch. Biochem. Biophys., 521, 90-94.
Organisms: Homo sapiens
Substrates and products: CO2 + H2O -> H2CO3
Source tissue: MDA-MB-231 cell (the effect of zinc on the activity of CAIX in MDA-MB-231 breast cancer cells and membrane ghosts derived from these cells is examined. In neither setting any significant elevation of CAIX activity is measured)
pH optimum: 7.4 (assay at)
Temperature optimum: 16 °C (assay at)
Names used: CAIX

West, D.; Kim, C.U.; Tu, C.; Robbins, A.H.; Gruner, S.M.; Silverman, D.N.; McKenna, R. Structural and kinetic effects on changes in the CO(2) binding pocket of human carbonic anhydrase II (2012), Biochemistry, 51, 9156-9163.
Organisms: Homo sapiens
Natural substrates and products: CO2 + H2O -> H2CO3
kcat: 0.0000005 s-1 for CO2 (mutant V143A, pH 8.3, 25°C); 0.0000007 s-1 for CO2 (mutant V143I, pH 8.3, 25°C); 0.000001 s-1 for CO2 (wild-type, pH 8.3, 25°C); 0.0000011 s-1 for CO2 (mutant V143L, pH 8.3, 25°C)
kcat/KM: 5500 mM-1 s-1 for CO2 (mutant V143L, pH 8.3, 25°C); 9300 mM-1 s-1 for CO2 (mutant V143I, pH 8.3, 25°C); 42000 mM-1 s-1 for CO2 (mutant V143A, pH 8.3, 25°C); 120000 mM-1 s-1 for CO2 (wild-type, pH 8.3, 25°C)
Variants: V143A (mutant shows 20fold decreased catalytic activity compared to wild-type); V143I (mutant shows 20fold decreased catalytic activity compared to wild-type); V143L (mutant shows 20fold decreased catalytic activity compared to wild-type)
pH optimum: 8.3 (assay at)
Temperature optimum: 25 °C (assay at)
Crystal structure: X-ray crystallography is determined at 1.7-1.5 A resolution
Cloning: expressed in Escherichia coli
Names used: hCAII

Akdemir, A.; Vullo, D.; De Luca, V.; Scozzafava, A.; Carginale, V.; Rossi, M.; Supuran, C.T.; Capasso, C. The extremo-alpha-carbonic anhydrase (CA) from Sulfurihydrogenibium azorense, the fastest CA known, is highly activated by amino acids and amines (2013), Bioorg. Med. Chem. Lett., 23, 1087-1090.
Organisms: Sulfurihydrogenibium azorense
Substrates and products: CO2 + H2O -> H2CO3
Activators (+): 2-pyridylmethylamine (moderate activator); D-His (moderate activator); D-Phe (high activator); D-Trp (high activator); dopamine (high activator); L-adrenaline (moderate activator); L-Dopa (high activator); L-His (moderate activator); L-Phe (moderate activator); L-Trp (high activator); L-Tyr (moderate activator); serotonin (high activator)
kcat: 4400000 s-1 for CO2 (pH 7.5, 25°C, without activator); 15000000 s-1 for CO2 (pH 7.5, 25°C, 10 microM L-Phe); 33000000 s-1 for CO2 (pH 7.5, 25°C, 10 microM D-Phe)
pH optimum: 7.5 (assay at)
Temperature optimum: 25 °C (assay at)
Names used: alpha-carbonic anhydrase; SazCA

Monti, S.M.; De Simone, G.; Dathan, N.A.; Ludwig, M.; Vullo, D.; Scozzafava, A.; Capasso, C.; Supuran, C.T. Kinetic and anion inhibition studies of a beta-carbonic anhydrase (FbiCA 1) from the C4 plant Flaveria bidentis (2013), Bioorg. Med. Chem. Lett., 23, 1626-1630.
Organisms: Flaveria bidentis
Substrates and products: CO2 + H2O -> H2CO3
Inhibitors (-): acetazolamide; CS32-; Et2NCS2-; FSO3-; H2NSO2NH2; H2NSO3H; Ph-AsO3H2; Ph-B(OH)2; SeCN-; sulfate; [S2O8]2-
Ki: 0.000027 mM for acetazolamide (pH 7.5, 20°C); 0.004 mM for H2NSO2NH2 (pH 7.5, 20°C); 0.005 mM for H2NSO3H (pH 7.5, 20°C); 0.006 mM for Ph-AsO3H2 (pH 7.5, 20°C); 0.006 mM for CS32- (pH 7.5, 20°C); 0.008 mM for Ph-B(OH)2 (pH 7.5, 20°C); 0.008 mM for Et2NCS2- (pH 7.5, 20°C); 0.62 mM for sulfate (pH 7.5, 20°C); 0.69 mM for FSO3- (pH 7.5, 20°C); 0.87 mM for [S2O8]2- (pH 7.5, 20°C); 0.88 mM for SeCN- (pH 7.5, 20°C)
kcat: 120000 s-1 for CO2 (pH 7.5, 20°C)
kcat/KM: 7500000 mM-1 s-1 for CO2 (pH 7.5, 20°C)
Names used: beta-carbonic anhydrase; FbiCA 1

Del Prete, S.; Vullo, D.; De Luca, V.; Carginale, V.; Scozzafava, A.; Supuran, C.T.; Capasso, C. A highly catalytically active alpha-carbonic anhydrase from the pathogenic anaerobe Porphyromonas gingivalis and its inhibition profile with anions and small molecules (2013), Bioorg. Med. Chem. Lett., 23, 4067-4071.
Organisms: Porphyromonas gingivalis
Substrates and products: CO2 + H2O -> H2CO3
Inhibitors (-): acetazolamide; Br-; Cl-; CN-; CNO-; CO32-; CS32-; Et2NCS2-; F-; H2NSO2NH2; H2NSO3H; HCO3-; HS-; N3-; Ph-AsO3H2; Ph-B(OH)2; ReO4-; SCN-; SeCN-
Ki: 0.000324 mM for acetazolamide (pH 8.3, 20°C); 0.004 mM for Et2NCS2- (pH 8.3, 20°C); 0.0092 mM for H2NSO2NH2 (pH 8.3, 20°C); 0.0098 mM for Ph-B(OH)2 (pH 8.3, 20°C); 0.041 mM for CN- (pH 8.3, 20°C); 0.073 mM for N3- (pH 8.3, 20°C); 0.09 mM for Ph-AsO3H2 (pH 8.3, 20°C); 0.092 mM for HS- (pH 8.3, 20°C); 0.093 mM for SCN- (pH 8.3, 20°C); 0.093 mM for H2NSO3H (pH 8.3, 20°C); 0.096 mM for HCO3- (pH 8.3, 20°C); 0.097 mM for CS32- (pH 8.3, 20°C); 0.71 mM for CNO- (pH 8.3, 20°C); 0.89 mM for CO32- (pH 8.3, 20°C); 0.91 mM for SeCN- (pH 8.3, 20°C); 0.92 mM for Br- (pH 8.3, 20°C); 0.93 mM for ReO4- (pH 8.3, 20°C); 0.94 mM for Cl- (pH 8.3, 20°C); 0.95 mM for F- (pH 8.3, 20°C)
kcat: 410000 s-1 for CO2 (pH 8.3, 20°C)
kcat/KM: 540000 mM-1 s-1 for CO2 (pH 8.3, 20°C)
Molecular weight: 32300 Da (calculated from cDNA)
pH optimum: 7.5 (assay at)
Temperature optimum: 20 °C (assay at)
Purification: affinity chromatography
Names used: PgiCA

Ohradanova, A.; Vullo, D.; Pastorekova, S.; Pastorek, J.; Jackson, D.J.; Woerheide, G.; Supuran, C.T. Cloning, characterization and sulfonamide inhibition studies of an alpha-carbonic anhydrase from the living fossil sponge Astrosclera willeyana (2012), Bioorg. Med. Chem., 20, 1403-1410.
Organisms: Astrosclera willeyana
Substrates and products: CO2 + H2O -> H2CO3
Inhibitors (-): (4R)-4-(ethylamino)-2-(3-methoxypropyl)-3,4-dihydro-2H-thieno[3,2-e][1,2]thiazine-6-sulfonamide 1,1-dioxide; (4S,6S)-4-(ethylamino)-6-methyl-5,6-dihydro-4H-thieno[2,3-b]thiopyran-2-sulfonamide 7,7-dioxide; 1,2-benzothiazol-3(2H)-one 1,1-dioxide; 1-(1,2-benzoxazol-3-yl)methanesulfonamide; 2-aminobenzenesulfonamide; 2-hydrazinylbenzenesulfonamide; 2-methoxy-N-[(1-methylpyrrolidin-2-yl)methyl]-5-sulfamoylbenzamide; 4,5-dichlorobenzene-1,3-disulfonamide; 4-(1,1-dioxido-1,2-thiazinan-2-yl)benzenesulfonamide; 4-(2-aminoethyl)benzenesulfonamide; 4-(2-hydroxyethyl)benzenesulfonamide; 4-(5-methyl-3-phenyl-1,2-oxazol-4-yl)benzenesulfonamide; 4-(aminomethyl)benzenesulfonamide; 4-(hydroxymethyl)benzenesulfonamide; 4-amino-3,5-dibromobenzenesulfonamide; 4-amino-3,5-diiodobenzenesulfonamide; 4-amino-3-chlorobenzenesulfonamide; 4-amino-3-fluorobenzenesulfonamide; 4-amino-6-(trifluoromethyl)benzene-1,3-disulfonamide; 4-amino-6-chlorobenzene-1,3-disulfonamide; 4-amino-N-(4-sulfamoylbenzyl)benzenesulfonamide; 4-amino-N-[2-(4-sulfamoylphenyl)ethyl]benzenesulfonamide; 4-Aminobenzenesulfonamide; 4-hydrazinylbenzenesulfonamide; 4-sulfamoyl-N-[2-(4-sulfamoylphenyl)ethyl]benzamide; 4-sulfamoylbenzoic acid; 4-[(2-aminopyrimidin-4-yl)amino]benzenesulfonamide; 4-[5-(4-methylphenyl)-3-(trifluoromethyl)-1H-pyrazol-1-yl]benzenesulfonamide; 5-(2-chlorophenyl)-1,3,4-thiadiazole-2-sulfonamide; 5-([(4-amino-3-chloro-5-fluorophenyl)sulfonyl]amino)-1,3,4-thiadiazole-2-sulfonamide; 5-([(4-aminophenyl)sulfonyl]amino)-1,3,4-thiadiazole-2-sulfonamide; 5-amino-1,3,4-thiadiazole-2-sulfonamide; 5-imino-4-methyl-4,5-dihydro-1,3,4-thiadiazole-2-sulfonamide; 5-[(phenylsulfonyl)amino]-1,3,4-thiadiazole-2-sulfonamide; 6-chloro-3,4-dihydro-2H-1,2,4-benzothiadiazine-7-sulfonamide 1,1-dioxide; 6-ethoxy-1,3-benzothiazole-2-sulfonamide; 6-hydroxy-1,3-benzothiazole-2-sulfonamide; benzenesulfonamide; N-(3-chloro-1H-indol-7-yl)benzene-1,4-disulfonamide; N-(5-sulfamoyl-1,3,4-thiadiazol-2-yl)acetamide; N-[(2E)-3-methyl-5-sulfamoyl-1,3,4-thiadiazol-2(3H)-ylidene]acetamide; [(3aS,5aR,8aR,8bS)-2,2,7,7-tetramethyltetrahydro-3aH-bis[1,3]dioxolo[4,5-b:4',5'-d]pyran-3a-yl]methyl sulfamate
Ki: 0.000016 mM for 4-amino-N-[2-(4-sulfamoylphenyl)ethyl]benzenesulfonamide (pH 7.5, 20°C); 0.000032 mM for 5-[(phenylsulfonyl)amino]-1,3,4-thiadiazole-2-sulfonamide (pH 7.5, 20°C); 0.000034 mM for 4-sulfamoyl-N-[2-(4-sulfamoylphenyl)ethyl]benzamide (pH 7.5, 20°C); 0.000038 mM for [(3aS,5aR,8aR,8bS)-2,2,7,7-tetramethyltetrahydro-3aH-bis[1,3]dioxolo[4,5-b:4',5'-d]pyran-3a-yl]methyl sulfamate (pH 7.5, 20°C); 0.000048 mM for 4-amino-N-(4-sulfamoylbenzyl)benzenesulfonamide (pH 7.5, 20°C); 0.000051 mM for N-(5-sulfamoyl-1,3,4-thiadiazol-2-yl)acetamide (pH 7.5, 20°C); 0.000054 mM for 4-[(2-aminopyrimidin-4-yl)amino]benzenesulfonamide (pH 7.5, 20°C); 0.000062 mM for 4,5-dichlorobenzene-1,3-disulfonamide (pH 7.5, 20°C); 0.000165 mM for 1-(1,2-benzoxazol-3-yl)methanesulfonamide (pH 7.5, 20°C); 0.000276 mM for 4-(1,1-dioxido-1,2-thiazinan-2-yl)benzenesulfonamide (pH 7.5, 20°C); 0.000278 mM for (4R)-4-(ethylamino)-2-(3-methoxypropyl)-3,4-dihydro-2H-thieno[3,2-e][1,2]thiazine-6-sulfonamide 1,1-dioxide (pH 7.5, 20°C); 0.00028 mM for (4S,6S)-4-(ethylamino)-6-methyl-5,6-dihydro-4H-thieno[2,3-b]thiopyran-2-sulfonamide 7,7-dioxide (pH 7.5, 20°C); 0.000326 mM for N-[(2E)-3-methyl-5-sulfamoyl-1,3,4-thiadiazol-2(3H)-ylidene]acetamide (pH 7.5, 20°C); 0.00037 mM for 5-amino-1,3,4-thiadiazole-2-sulfonamide (pH 7.5, 20°C); 0.000378 mM for 2-methoxy-N-[(1-methylpyrrolidin-2-yl)methyl]-5-sulfamoylbenzamide (pH 7.5, 20°C); 0.000387 mM for 6-ethoxy-1,3-benzothiazole-2-sulfonamide (pH 7.5, 20°C); 0.000393 mM for 5-imino-4-methyl-4,5-dihydro-1,3,4-thiadiazole-2-sulfonamide (pH 7.5, 20°C); 0.000394 mM for 6-chloro-3,4-dihydro-2H-1,2,4-benzothiadiazine-7-sulfonamide 1,1-dioxide (pH 7.5, 20°C); 0.000423 mM for N-(3-chloro-1H-indol-7-yl)benzene-1,4-disulfonamide (pH 7.5, 20°C); 0.000517 mM for 4-(5-methyl-3-phenyl-1,2-oxazol-4-yl)benzenesulfonamide (pH 7.5, 20°C); 0.000552 mM for 4-amino-6-(trifluoromethyl)benzene-1,3-disulfonamide (pH 7.5, 20°C); 0.000675 mM for benzenesulfonamide (pH 7.5, 20°C); 0.000715 mM for 4-(2-aminoethyl)benzenesulfonamide (pH 7.5, 20°C); 0.000732 mM for 4-[5-(4-methylphenyl)-3-(trifluoromethyl)-1H-pyrazol-1-yl]benzenesulfonamide (pH 7.5, 20°C); 0.000751 mM for 1,2-benzothiazol-3(2H)-one 1,1-dioxide (pH 7.5, 20°C); 0.000792 mM for 5-(2-chlorophenyl)-1,3,4-thiadiazole-2-sulfonamide (pH 7.5, 20°C); 0.00082 mM for 4-amino-6-chlorobenzene-1,3-disulfonamide (pH 7.5, 20°C); 0.000866 mM for 6-hydroxy-1,3-benzothiazole-2-sulfonamide (pH 7.5, 20°C); 0.000879 mM for 4-amino-3,5-diiodobenzenesulfonamide (pH 7.5, 20°C); 0.000884 mM for 4-amino-3-chlorobenzenesulfonamide (pH 7.5, 20°C); 0.00089 mM for 4-amino-3-fluorobenzenesulfonamide (pH 7.5, 20°C); 0.000965 mM for 4-amino-3,5-dibromobenzenesulfonamide (pH 7.5, 20°C); 0.000973 mM for 4-(aminomethyl)benzenesulfonamide (pH 7.5, 20°C); 0.001215 mM for 4-sulfamoylbenzoic acid (pH 7.5, 20°C); 0.00138 mM for 4-(2-hydroxyethyl)benzenesulfonamide (pH 7.5, 20°C); 0.004-26 mM for 4-(hydroxymethyl)benzenesulfonamide (pH 7.5, 20°C); 0.006081 mM for 4-hydrazinylbenzenesulfonamide (pH 7.5, 20°C); 0.0077 mM for 4-Aminobenzenesulfonamide (pH 7.5, 20°C); 0.00775 mM for 2-aminobenzenesulfonamide (pH 7.5, 20°C); 0.00885 mM for 2-hydrazinylbenzenesulfonamide (pH 7.5, 20°C); 0.04185 mM for 5-([(4-amino-3-chloro-5-fluorophenyl)sulfonyl]amino)-1,3,4-thiadiazole-2-sulfonamide (pH 7.5, 20°C); 0.04188 mM for 5-([(4-aminophenyl)sulfonyl]amino)-1,3,4-thiadiazole-2-sulfonamide (pH 7.5, 20°C)
KM: 4 mM for CO2 (pH 7.5, 20°C)
kcat: 900000 s-1 for CO2 (pH 7.5, 20°C)
kcat/KM: 110000 mM-1 s-1 for CO2 (pH 7.5, 20°C)
Molecular weight: 33200 Da (calculated from cDNA)
Cloning: expressed as a GST-fucion protein
Names used: alpha-carbonic anhydrase

Turkoglu, S.; Maresca, A.; Alper, M.; Kockar, F.; Isik, S.; Sinan, S.; Ozensoy, O.; Arslan, O.; Supuran, C.T. Mutation of active site residues Asn67 to Ile, Gln92 to Val and Leu204 to Ser in human carbonic anhydrase II: influences on the catalytic activity and affinity for inhibitors (2012), Bioorg. Med. Chem., 20, 2208-2213.
Organisms: Homo sapiens
Substrates and products: CO2 + H2O -> H2CO3
Inhibitors (-): 1-(1,2-benzoxazol-3-yl)methanesulfonamide; 2-amino-1-benzothiophen-3(2H)-one 1,1-dioxide; 4-(2-aminoethyl)benzenesulfonamide; 4-(2-hydroxyethyl)benzenesulfonamide; 4-amino-3-fluorobenzenesulfonamide; 4-amino-6-chlorobenzene-1,3-disulfonamide; 4-Aminobenzenesulfonamide; 4-[5-(4-methylphenyl)-3-(trifluoromethyl)-1H-pyrazol-1-yl]benzenesulfonamide; 5-(formylamino)-1,3,4-thiadiazole-2-sulfonamide; 5-amino-1,3,4-thiadiazole-2-sulfonamide; 6-ethoxy-1,3-benzothiazole-2-sulfonamide; [(3aS,5aR,8aR,8bS)-2,2,7,7-tetramethyltetrahydro-3aH-bis[1,3]dioxolo[4,5-b:4',5'-d]pyran-3a-yl]methyl sulfamate
Ki: 0.000008 mM for 6-ethoxy-1,3-benzothiazole-2-sulfonamide (wild-type, pH 7.5, 20°C); 0.00001 mM for [(3aS,5aR,8aR,8bS)-2,2,7,7-tetramethyltetrahydro-3aH-bis[1,3]dioxolo[4,5-b:4',5'-d]pyran-3a-yl]methyl sulfamate (wild-type, pH 7.5, 20°C); 0.000012 mM for 5-(formylamino)-1,3,4-thiadiazole-2-sulfonamide (wild-type, pH 7.5, 20°C); 0.000021 mM for 4-[5-(4-methylphenyl)-3-(trifluoromethyl)-1H-pyrazol-1-yl]benzenesulfonamide (wild-type, pH 7.5, 20°C); 0.000035 mM for 1-(1,2-benzoxazol-3-yl)methanesulfonamide (wild-type, pH 7.5, 20°C); 0.00006 mM for 5-amino-1,3,4-thiadiazole-2-sulfonamide (wild-type, pH 7.5, 20°C); 0.00006 mM for 4-amino-3-fluorobenzenesulfonamide (wild-type, pH 7.5, 20°C); 0.000075 mM for 4-amino-6-chlorobenzene-1,3-disulfonamide (wild-type, pH 7.5, 20°C); 0.000125 mM for 4-(2-hydroxyethyl)benzenesulfonamide (wild-type, pH 7.5, 20°C); 0.00016 mM for 4-(2-aminoethyl)benzenesulfonamide (wild-type, pH 7.5, 20°C); 0.00024 mM for 4-Aminobenzenesulfonamide (wild-type, pH 7.5, 20°C); 0.00595 mM for 2-amino-1-benzothiophen-3(2H)-one 1,1-dioxide (wild-type, pH 7.5, 20°C)
KM: 9 mM for CO2 (pH 7.5, 20°C, mutant N67I); 9.2 mM for CO2 (pH 7.5, 20°C, mutant Q92V); 9.3 mM for CO2 (pH 7.5, 20°C, wild-type); 9.3 mM for CO2 (pH 7.5, 20°C, mutant L204S)
kcat: 1000000 s-1 for CO2 (pH 7.5, 20°C, mutant Q92V); 1400000 s-1 for CO2 (pH 7.5, 20°C, wild-type); 1400000 s-1 for CO2 (pH 7.5, 20°C, mutant N67I); 1500000 s-1 for CO2 (pH 7.5, 20°C, mutant L204S)
kcat/KM: 108000 mM-1 s-1 for CO2 (pH 7.5, 20°C, mutant Q92V); 150000 mM-1 s-1 for CO2 (pH 7.5, 20°C, wild-type); 155000 mM-1 s-1 for CO2 (pH 7.5, 20°C, mutant N67I); 161000 mM-1 s-1 for CO2 (pH 7.5, 20°C, mutant L204S)
Variants: L204S (affinity for sulfonamides/sulfamate inhibitor is moderately decreased compared to wild-type. kcat and Km (CO2) comparable to wild-type); N67I (affinity for sulfonamides/sulfamate inhibitor is highly decreased compared to wild-type. kcat and Km (CO2) comparable to wild-type); Q92V (affinity for sulfonamides/sulfamate inhibitor is decreased compared to wild-type. kcat and Km (CO2) comparable to wild-type)
pH optimum: 7.5 (assay at)
Temperature optimum: 20 °C (assay at)
Names used: hCAII

Demirdag, R.; Comakli, V.; Sentuerk, M.; Ekinci, D.;Irfan Kuefrevioglu, O.e.; Supuran, C.T. Purification and characterization of carbonic anhydrase from sheep kidney and effects of sulfonamides on enzyme activity (2013), Bioorg. Med. Chem., 21, 1522-1525.
Organisms: Ovis aries
Substrates and products: 4-nitrophenyl acetate + H2O -> 4-nitrophenol + acetate
Inhibitors (-): 2-bromo-benzenesulfonamide; 4-(2-aminoethyl) benzenesulfonamide; 4-amino-6-chlorobenzene-1,3-disulfonamide; 4-methylbenzenesulfonamide; benzenesulfonamide; mafenide; naphthalene-2-sulfonamide; saccharin; sulfanilamide
Ki: 0.001348 mM for 4-methylbenzenesulfonamide (pH 8.5, 35°C); 0.002586 mM for naphthalene-2-sulfonamide (pH 8.5, 35°C); 0.0038 mM for mafenide (pH 8.5, 35°C); 0.0045 mM for 4-amino-6-chlorobenzene-1,3-disulfonamide (pH 8.5, 35°C); 0.005874 mM for 2-bromo-benzenesulfonamide (pH 8.5, 35°C); 0.008664 mM for benzenesulfonamide (pH 8.5, 35°C); 0.0096 mM for 4-(2-aminoethyl) benzenesulfonamide (pH 8.5, 35°C); 0.0315 mM for saccharin (pH 8.5, 35°C); 0.06931 mM for sulfanilamide (pH 8.5, 35°C)
KM: 0.01787 mM for 4-nitrophenyl acetate (Vmax: 0.168 micromol/min, pH 8.5, 35°C)
Molecular weight: 29000 Da (SDS-PAGE)
pH optimum: 8.5
Temperature optimum: 35 °C
Storage: 20 mM Tris-HCl (pH 8.5) buffer, 14 days, 97 activity maintained
Purification: affinity chromatography
Names used: hCAII

Del Prete, S.; Vullo, D.; Scozzafava, A.; Capasso, C.; Supuran, C.T. Cloning, characterization and anion inhibition study of the delta-class carbonic anhydrase (TweCA) from the marine diatom Thalassiosira weissflogii (2014), Bioorg. Med. Chem., 22, 531-537.
Organisms: Conticribra weissflogii
Substrates and products: CO2 + H2O -> H2CO3
Inhibitors (-): 5-acetamido-1,3,4-thiadiazole-2-sulfonamide; hydrogen sulfide; phenylarsonic acid; phenylboronic acid; sulfamate; sulfamide
Ki: 0.000009 mM for phenylboronic acid (pH 7.5, 20°C); 0.000048 mM for sulfamide (pH 7.5, 20°C); 0.000076 mM for phenylarsonic acid (pH 7.5, 20°C); 0.000079 mM for sulfamate (pH 7.5, 20°C); 0.000083 mM for 5-acetamido-1,3,4-thiadiazole-2-sulfonamide (pH 7.5, 20°C); 0.00009 mM for hydrogen sulfide (pH 7.5, 20°C)
kcat: 130000 s-1 for CO2 (pH 7.5, 20°C)
kcat/KM: 33000 mM-1 s-1 for CO2 (pH 7.5, 20°C)
Molecular weight: 32300 Da (calculated from cDNA)
pH optimum: 7.5 (assay at)
Temperature optimum: 20 °C (assay at)
Purification: affinity chromatography
Names used: TweCA

Weise, A.; Schneider, H.P.; McKenna, R.; Deitmer, J.W. Substrate-dependent interference of carbonic anhydrases with the glutamine transporter SNAT3-induced conductance (2011), Cell. Physiol. Biochem., 27, 79-90.
Organisms: Escherichia coli
Inhibitors (-): ethoxyzolamide
Function: physiological function (carbonic anhydrase which displays significant catalytic activity in intact oocytes, also reduces the SNAT3-associated membrane conductance, when glutamine, but not when asparagine is the substrate)
Variants: H64A (shuttling mutant CAII-H64A shows lower catalytic activity compared to wild-type. Mutant displays catalytic activity in intact oocytes, also reduces the SNAT3-associated membrane conductance, when glutamine, but not when asparagine is the substrate)
Names used: CAI; CAII; CAIII; CAIV; carbonic anhydrase

Russo, M.E.; Olivieri, G.; Capasso, C.; De Luca, V.; Marzocchella, A.; Salatino, P.; Rossi, M. Kinetic study of a novel thermo-stable alpha-carbonic anhydrase for biomimetic CO2 capture (2013), Enzyme Microb. Technol., 53, 271-277.
Organisms: Sulfurihydrogenibium yellowstonense, Sulfurihydrogenibium yellowstonense YO3AOP1
Substrates and products: CO2 + H2O -> H2CO3 (kinetics of SspCA is characterized in terms of first order CO2 hydration rate according to a procedure based on CO2 absorption tests in a stirred cell apparatus) [Sulfurihydrogenibium yellowstonense, Sulfurihydrogenibium yellowstonense YO3AOP1]
kcat: first order kinetic constant at 25°C is 9160000 L/(mol s) [Sulfurihydrogenibium yellowstonense]
pH optimum: 8.3 (assay at) [Sulfurihydrogenibium yellowstonense]
Temperature optimum: 25 °C (assay at) [Sulfurihydrogenibium yellowstonense]
Thermal stability: 40 °C (half-life: 53 days) [Sulfurihydrogenibium yellowstonense]; 70 °C (half-life: 8 days) [Sulfurihydrogenibium yellowstonense]
Names used: SspCA [Sulfurihydrogenibium yellowstonense]

Lehneck, R.; Neumann, P.; Vullo, D.; Elleuche, S.; Supuran, C.T.; Ficner, R.; Poeggeler, S. Crystal structures of two tetrameric beta-carbonic anhydrases from the filamentous ascomycete Sordaria macrospora (2014), FEBS J., 281, 1759-1772.
Organisms: Sordaria macrospora
Protein: C1L335, cas2 (C1L336)
Substrates and products: CO2 + H2O -> H2CO3
Inhibitors (-): acetazolamide; bromide; chloride; perchlorate; phenylarsonic acid; phenylboronic acid; sulfamate; sulfamide; sulfate; tetrafluoroborate
Ki: 0.000445 mM for acetazolamide (20°C, pH 8.3); 0.000816 mM for acetazolamide (20°C, pH 8.3); 0.009 mM for phenylboronic acid (20°C, pH 8.3); 0.035 mM for phenylarsonic acid (20°C, pH 8.3); 0.048 mM for sulfamide (20°C, pH 8.3); 0.054 mM for phenylarsonic acid (20°C, pH 8.3); 0.056 mM for phenylboronic acid (20°C, pH 8.3); 0.069 mM for sulfamate (20°C, pH 8.3); 0.072 mM for sulfamate (20°C, pH 8.3); 0.084 mM for sulfamide (20°C, pH 8.3); 4.8 mM for sulfamide (20°C, pH 8.3); 9.2 mM for chloride (20°C, pH 8.3); 9.3 mM for bromide (20°C, pH 8.3); 100 mM for chloride (value above, 20°C, pH 8.3); 100 mM for bromide (value above, 20°C, pH 8.3)
kcat: 12000 s-1 for CO2 (20°C, pH 8.3); 13000 s-1 for CO2 (20°C, pH 8.3)
kcat/KM: 1210 mM-1 s-1 for CO2 (20°C, pH 8.3); 1300 mM-1 s-1 for CO2 (20°C, pH 8.3)
Function: malfunction (enzyme complements Saccharomyces cerevisiae deletion mutant Nce103)
Localisation: cytosol; mitochondrion (contain N-terminal signal peptide for translocation into mitochondria)
Subunits: tetramer (crystal structure)
Molecular weight: 25100 Da (calculated from cDNA); 25900 Da (calculated from cDNA)
pH range: 8.3 (assay at)
Temperature optimum: 20 °C (assay at)
Crystal structure: determined to a resolution of 2.7A
Cloning: expressed as a His-tagged fusion protein in Escherichia coli
Names used: beta-carbonic anhydrase; CAS1; CAS2